long-chain-alcohol oxidase
Rhea reaction RHEA:69484

Enzyme classification: EC 1.1.3.20, long-chain-alcohol oxidase
Equation: dodecan-1-ol + O2 = dodecanal + H2O2
Left side:
- dodecan-1-ol: CHEBI:28878; formula C12H26O, charge 0; SMILES CCCCCCCCCCCCO
- O2 [dioxygen]: CHEBI:15379; formula O2, charge 0; SMILES O=O
Right side:
- dodecanal: CHEBI:27836; formula C12H24O, charge 0; SMILES CCCCCCCCCCCC=O
- H2O2 [hydrogen peroxide]: CHEBI:16240; formula H2O2, charge 0; SMILES OO
Reaction SMILES (left to right): CCCCCCCCCCCCO.O=O>>[H]C(=O)CCCCCCCCCCC.[H]OO[H]
Status: approved, chemically balanced.
Gene Ontology function: GO:0046577 long-chain-alcohol oxidase activity
Specific form of: a long-chain primary fatty alcohol + O2 = a long-chain fatty aldehyde + H2O2 (RHEA:22756)

Enzymes curated in Swiss-Prot (1 proteins, 1 organisms):
- Uncultured marine euryarchaeote: Long-chain alcohol oxidase (A0A075HNX4; experimental; PMID:34709726)

Literature: PMID:34709726, PMID:18396913
